Organism: Homo sapiens

Steps in order:

Step 1. UXS1 tetramer decarboxylates UDP-glucuronate to UDP-xylose
UDP-glucuronic acid decarboxylase 1 (UXS1) decarboxylates UDP-alpha-D-glucuronate (UDP-GlcA) to form UDP-alpha-D-xylose (UDP-Xyl). The reaction is localized to the Golgi apparatus (inferred from studies of the homologous rat enzyme; Moriarity et al. 2002). UXS1 is associated with NAD+ (Eixelberger et al. 2012; Walsh et al. 2015). The active form of the enzyme is a tetramer of four UXS1:NAD+ subunits (Polizzi et al 2013). UDP-Xylose is then used to initiate glycosaminoglycan biosynthesis on the core protein of proteoglycans.
Inputs: UDP-GlcA + H+
Outputs: CO2 + UDP-Xyl
Takes place in: Golgi lumen
Catalyst: UXS1 tetramer [Golgi membrane], UDP-glucuronate decarboxylase activity (EC 4.1.1.35)
Where:
  UDP-GlcA = UDP-alpha-D-glucuronate(3-)
  UDP-Xyl = UDP-alpha-D-xylose(2-)
  UXS1 tetramer = complex of 4 UXS1:NAD+
  UXS1:NAD+ = complex of NAD, UXS1
References, PMID: 11877387, 25521717, 22810237, 23656592
Follows, from another pathway: SLC35D2 exchanges UDP-GlcA for UMP
Leads to: step 2

Step 2. XYLTs transfer Xyl to core protein
Xylosyltransferases (XYLT1, XYLT2) catalyse the initial step in the tetrasaccharide linkage required forglycosaminoglycan biosynthesis. This reaction can take place in the Golgi apparatus and endoplasmic reticulum (not shown here). XYLTs mediates the transfer of xylose from the active nucleotide sugar UDP-xylose to specific serine hydroxy groups in the core protein. A C-terminal DxD motif on the enzyme is thought to be critical for activity (Muller et al. 2005, Goetting et al. 2004, Voglmeir et al. 2007).
Inputs: GAG core proteins + UDP-Xyl
Outputs: (Xyl)1 (Ser)1 + H+ + UDP
Takes place in: Golgi lumen
Catalyst: XYLT1, XYLT2 [Golgi membrane], protein xylosyltransferase activity (EC 2.4.2.26)
Where:
  GAG core proteins = any of AGRN(30-2068), GPC1, GPC2, GPC3(25-?), GPC4, GPC5(25-?), GPC6, HSPG2(22-4391), SDC1, SDC2, SDC3, SDC4, BCAN, BGN, CSPG4, CSPG5, DCN, NCAN, VCAN
  (Xyl)1 (Ser)1 = any of XylS-AGRN(30-2068), XylS-GPC1, XylS-GPC2, XylS-GPC3(25-?), XylS-GPC4, XylS-GPC5(25-?), XylS-GPC6, XylS-HSPG2(22-4391), XylS-SDC1, XylS-SDC2, XylS-SDC3, XylS-SDC4, XylS-BCAN, XylS-BGN, XylS-CSPG4, XylS-CSPG5, XylS-DCN, XylS-NCAN, XylS-VCAN
  XylS-AGRN(30-2068): with O-xylosyl-L-serine
  XylS-GPC1: with O-xylosyl-L-serine
  XylS-GPC2: with O-xylosyl-L-serine
  XylS-GPC3(25-?): with O-xylosyl-L-serine
  XylS-GPC4: with O-xylosyl-L-serine
  XylS-GPC5(25-?): with O-xylosyl-L-serine
  XylS-GPC6: with O-xylosyl-L-serine
  XylS-HSPG2(22-4391): with O-xylosyl-L-serine
  XylS-SDC1: with O-xylosyl-L-serine
  XylS-SDC2: with O-xylosyl-L-serine
  XylS-SDC3: with O-xylosyl-L-serine
  XylS-SDC4: with O-xylosyl-L-serine
  XylS-BCAN: with O-xylosyl-L-serine
  XylS-BGN: with O-xylosyl-L-serine
  XylS-CSPG4: with O-xylosyl-L-serine
  XylS-CSPG5: with O-xylosyl-L-serine
  XylS-DCN: with O-xylosyl-L-serine
  XylS-NCAN: with O-xylosyl-L-serine
  XylS-VCAN: with O-xylosyl-L-serine
  XYLT1, XYLT2 = any of XYLT1, XYLT2
References, PMID: 15294915, 17194707, 15461586, 11099377
Follows, from another pathway: SLC35B4 mediates the transport of UDP-xylose into the Golgi lumen
Leads to: step 3

Step 3. Galactose is the second sugar added in the tetrasaccharide linker
Beta-1,4-galactosyltransferase 7 (B4GALT7) adds galactose (Gal) to beta-xyloside in a beta-1,4 linkage creating the second unit in the formation of the tetrasaccharide linker, the precursor required for glycosaminoglycan (GAG) synthesis (Almeida et al. 1999). Defects in B4GALT7 cause Ehlers-Danlos syndrome progeroid type (EDSP) (MIM:130070) (Okajima et al. 1999).
Inputs: UDP-Gal + (Xyl)1 (Ser)1
Outputs: Gal-Xyl-proteins + H+ + UDP
Takes place in: Golgi lumen
Catalyst: B4GALT7 [Golgi membrane], xylosylprotein 4-beta-galactosyltransferase activity (EC 2.4.1.133)
Where:
  UDP-Gal = UDP-alpha-D-galactose(2-)
  Gal-Xyl-proteins = any of Gal-Xyl-AGRN, Gal-Xyl-GPC1, Gal-Xyl-GPC2, Gal-Xyl-GPC3, Gal-Xyl-GPC4, Gal-Xyl-GPC5, Gal-Xyl-GPC6, Gal-Xyl-HSPG2, Gal-Xyl-SDC1, Gal-Xyl-SDC2, Gal-Xyl-SDC3, Gal-Xyl-SDC4, Gal-Xyl-BCAN, Gal-Xyl-BGN, Gal-Xyl-CSPG4, Gal-Xyl-CSPG5, Gal-Xyl-DCN, Gal-Xyl-NCAN, Gal-Xyl-VCAN
  Gal-Xyl-AGRN: with O-xylosyl-L-serine
  Gal-Xyl-GPC1: with O-xylosyl-L-serine
  Gal-Xyl-GPC2: with O-xylosyl-L-serine
  Gal-Xyl-GPC3: with O-xylosyl-L-serine
  Gal-Xyl-GPC4: with O-xylosyl-L-serine
  Gal-Xyl-GPC5: with O-xylosyl-L-serine
  Gal-Xyl-GPC6: with O-xylosyl-L-serine
  Gal-Xyl-HSPG2: with O-xylosyl-L-serine
  Gal-Xyl-SDC1: with O-xylosyl-L-serine
  Gal-Xyl-SDC2: with O-xylosyl-L-serine
  Gal-Xyl-SDC3: with O-xylosyl-L-serine
  Gal-Xyl-SDC4: with O-xylosyl-L-serine
  Gal-Xyl-BCAN: with O-xylosyl-L-serine
  Gal-Xyl-BGN: with O-xylosyl-L-serine
  Gal-Xyl-CSPG4: with O-xylosyl-L-serine
  Gal-Xyl-CSPG5: with O-xylosyl-L-serine
  Gal-Xyl-DCN: with O-xylosyl-L-serine
  Gal-Xyl-NCAN: with O-xylosyl-L-serine
  Gal-Xyl-VCAN: with O-xylosyl-L-serine
References, PMID: 10473568, 10506123
Follows, from another pathway: SLC35A2 exchanges UDP-Gal, UDP-GalNAc for UMP
Leads to: step 4

Step 4. B3GALT6 transfers Gal to the tetrasaccharide linker
Beta-1,3-galactosyltransferase 6 (B3GALT6) transfers a second galactose to the tetrasaccharide linker. Although it can act on substrates with a terminal beta-linked galactose residue, it prefers the sequence galactose-beta-1,4-xylose (Bai et al. 2001). B3GALT6 requires manganese as a cofactor (Zhou et al. 1999).
Inputs: Gal-Xyl-proteins + UDP-Gal
Outputs: H+ + Gal-Gal-Xyl-proteins + UDP
Takes place in: Golgi lumen
Catalyst: B3GALT6 [Golgi membrane], galactosylxylosylprotein 3-beta-galactosyltransferase activity (EC 2.4.1.134)
Where:
  Gal-Gal-Xyl-proteins = any of Gal-Gal-Xyl-AGRN, Gal-Gal-Xyl-GPC1, Gal-Gal-Xyl-GPC2, Gal-Gal-Xyl-GPC3, Gal-Gal-Xyl-GPC4, Gal-Gal-Xyl-GPC5, Gal-Gal-Xyl-GPC6, Gal-Gal-Xyl-HSPG2, Gal-Gal-Xyl-SDC1, Gal-Gal-Xyl-SDC2, Gal-Gal-Xyl-SDC3, Gal-Gal-Xyl-SDC4, Gal-Gal-Xyl-BCAN, Gal-Gal-Xyl-BGN, Gal-Gal-Xyl-CSPG4, Gal-Gal-Xyl-CSPG5, Gal-Gal-Xyl-DCN, Gal-Gal-Xyl-NCAN, Gal-Gal-Xyl-VCAN
  Gal-Gal-Xyl-AGRN: with O-xylosyl-L-serine
  Gal-Gal-Xyl-GPC1: with O-xylosyl-L-serine
  Gal-Gal-Xyl-GPC2: with O-xylosyl-L-serine
  Gal-Gal-Xyl-GPC3: with O-xylosyl-L-serine
  Gal-Gal-Xyl-GPC4: with O-xylosyl-L-serine
  Gal-Gal-Xyl-GPC5: with O-xylosyl-L-serine
  Gal-Gal-Xyl-GPC6: with O-xylosyl-L-serine
  Gal-Gal-Xyl-HSPG2: with O-xylosyl-L-serine
  Gal-Gal-Xyl-SDC1: with O-xylosyl-L-serine
  Gal-Gal-Xyl-SDC2: with O-xylosyl-L-serine
  Gal-Gal-Xyl-SDC3: with O-xylosyl-L-serine
  Gal-Gal-Xyl-SDC4: with O-xylosyl-L-serine
  Gal-Gal-Xyl-BCAN: with O-xylosyl-L-serine
  Gal-Gal-Xyl-BGN: with O-xylosyl-L-serine
  Gal-Gal-Xyl-CSPG4: with O-xylosyl-L-serine
  Gal-Gal-Xyl-CSPG5: with O-xylosyl-L-serine
  Gal-Gal-Xyl-DCN: with O-xylosyl-L-serine
  Gal-Gal-Xyl-NCAN: with O-xylosyl-L-serine
  Gal-Gal-Xyl-VCAN: with O-xylosyl-L-serine
References, PMID: 9892646, 11551958
Follows, from another pathway: SLC35A2 exchanges UDP-Gal, UDP-GalNAc for UMP
Leads to: step 5

Step 5. B3GAT dimers transfer GlcA to tetrasaccharide linker
Galactosylgalactosylxylosylprotein 3-beta-glucuronosyltransferase 3 (B3GAT3) (Ouzzine et al. 2000) transfers a glucuronate (GlcA) residue via a beta1,3-linkage to a Gal-Gal-Xyl moiety. It is possible that B3GAT1 (Kitagawa et al. 1998) and B3GAT2 (Marcos et al. 2002) do also have this activity since they enable this transfer onto a Gal-GlcNAc moeity in the biosynthesis of the HNK-1 epitope. The B3GATs are homodimeric and require manganese as a cofactor (Kakuda et al. 2004, Ouzzine et al. 2000). The tetrasaccharide linker is now complete, ready to accept further hexosamine additions. The type of hexosamine added is critical in determining which glycosaminoglycan (GAG) is formed.
Inputs: UDP-GlcA + Gal-Gal-Xyl-proteins
Outputs: H+ + GlcA-Gal-Gal-Xyl-proteins + UDP
Takes place in: Golgi lumen
Catalyst: B3GAT dimers [Golgi membrane], galactosylgalactosylxylosylprotein 3-beta-glucuronosyltransferase activity (EC 2.4.1.135)
Where:
  GlcA-Gal-Gal-Xyl-proteins = any of GlcA-Gal-Gal-Xyl-AGRN, GlcA-Gal-Gal-Xyl-GPC1, GlcA-Gal-Gal-Xyl-GPC2, GlcA-Gal-Gal-Xyl-GPC3, GlcA-Gal-Gal-Xyl-GPC4, GlcA-Gal-Gal-Xyl-GPC5, GlcA-Gal-Gal-Xyl-GPC6, GlcA-Gal-Gal-Xyl-HSPG2, GlcA-Gal-Gal-Xyl-SDC1, GlcA-Gal-Gal-Xyl-SDC2, GlcA-Gal-Gal-Xyl-SDC3, GlcA-Gal-Gal-Xyl-SDC4, GlcA-Gal-Gal-Xyl-BCAN, GlcA-Gal-Gal-Xyl-BGN, GlcA-Gal-Gal-Xyl-CSPG4, GlcA-Gal-Gal-Xyl-CSPG5, GlcA-Gal-Gal-Xyl-DCN, GlcA-Gal-Gal-Xyl-NCAN, GlcA-Gal-Gal-Xyl-VCAN
  GlcA-Gal-Gal-Xyl-AGRN: with O-xylosyl-L-serine
  GlcA-Gal-Gal-Xyl-GPC1: with O-xylosyl-L-serine
  GlcA-Gal-Gal-Xyl-GPC2: with O-xylosyl-L-serine
  GlcA-Gal-Gal-Xyl-GPC3: with O-xylosyl-L-serine
  GlcA-Gal-Gal-Xyl-GPC4: with O-xylosyl-L-serine
  GlcA-Gal-Gal-Xyl-GPC5: with O-xylosyl-L-serine
  GlcA-Gal-Gal-Xyl-GPC6: with O-xylosyl-L-serine
  GlcA-Gal-Gal-Xyl-HSPG2: with O-xylosyl-L-serine
  GlcA-Gal-Gal-Xyl-SDC1: with O-xylosyl-L-serine
  GlcA-Gal-Gal-Xyl-SDC2: with O-xylosyl-L-serine
  GlcA-Gal-Gal-Xyl-SDC3: with O-xylosyl-L-serine
  GlcA-Gal-Gal-Xyl-SDC4: with O-xylosyl-L-serine
  GlcA-Gal-Gal-Xyl-BCAN: with O-xylosyl-L-serine
  GlcA-Gal-Gal-Xyl-BGN: with O-xylosyl-L-serine
  GlcA-Gal-Gal-Xyl-CSPG4: with O-xylosyl-L-serine
  GlcA-Gal-Gal-Xyl-CSPG5: with O-xylosyl-L-serine
  GlcA-Gal-Gal-Xyl-DCN: with O-xylosyl-L-serine
  GlcA-Gal-Gal-Xyl-NCAN: with O-xylosyl-L-serine
  GlcA-Gal-Gal-Xyl-VCAN: with O-xylosyl-L-serine
  B3GAT dimers = any of B3GAT3:Mn2+ dimer, B3GAT1 dimer, B3GAT2 dimer
  B3GAT3:Mn2+ dimer = complex of 2 Galactosylgalactosylxylosylprotein 3-beta-glucuronosyltransferase 3 (B3GAT3), 2 Mn2+
  B3GAT1 dimer = complex of Mn2+, 2 Galactosylgalactosylxylosylprotein 3-beta-glucuronosyltransferase 1 (B3GAT1)
  B3GAT2 dimer = complex of Mn2+, 2 Galactosylgalactosylxylosylprotein 3-beta-glucuronosyltransferase 2 (B3GAT2)
References, PMID: 9506957, 10842173, 12522689, 14993226
Leads to: step 6
Leads on, in another pathway, to: CSGALNACTs transfer GalNAc to CS linker glycan; EXTL3 dimer transfers GlcNAc to the GAG linker

Step 6. FAM20B phosphorylates Xyl moiety
Glycosaminoglycan xylosylkinase FAM20B phosphorylates the xylose (Xyl) moiety of the GAG linker glycan chain of proteoglycans, making the chain unavailable for the biosynthesis of heparan/chondoitin/dermatan (Koike et al., 2009; reviewed in Nowicka & Gręda, 2019).
Inputs: GlcA-Gal-Gal-Xyl-proteins [Golgi lumen] + ATP [cytosol]
Outputs: GlcA-Gal-Gal-XylP-proteins [Golgi lumen] + ADP [cytosol] + H+ [Golgi lumen]
Catalyst: FAM20B [Golgi membrane], phosphotransferase activity, alcohol group as acceptor (EC 2.7.1)
Where:
  GlcA-Gal-Gal-XylP-proteins = any of GlcA-Gal-Gal-XylP-AGRN, GlcA-Gal-Gal-XylP-BCAN, GlcA-Gal-Gal-XylP-BGN, GlcA-Gal-Gal-XylP-CSPG4, GlcA-Gal-Gal-XylP-CSPG5, GlcA-Gal-Gal-XylP-DCN, GlcA-Gal-Gal-XylP-GPC1, GlcA-Gal-Gal-XylP-GPC2, GlcA-Gal-Gal-XylP-GPC3, GlcA-Gal-Gal-XylP-GPC4, GlcA-Gal-Gal-XylP-GPC5, GlcA-Gal-Gal-XylP-GPC6, GlcA-Gal-Gal-XylP-HSPG2, GlcA-Gal-Gal-XylP-NCAN, GlcA-Gal-Gal-XylP-SDC1, GlcA-Gal-Gal-XylP-SDC2, GlcA-Gal-Gal-XylP-SDC3, GlcA-Gal-Gal-XylP-SDC4, GlcA-Gal-Gal-XylP-VCAN
  GlcA-Gal-Gal-XylP-AGRN: with O-xylosyl-L-serine
  GlcA-Gal-Gal-XylP-BCAN: with O-xylosyl-L-serine
  GlcA-Gal-Gal-XylP-BGN: with O-xylosyl-L-serine
  GlcA-Gal-Gal-XylP-CSPG4: with O-xylosyl-L-serine
  GlcA-Gal-Gal-XylP-CSPG5: with O-xylosyl-L-serine
  GlcA-Gal-Gal-XylP-DCN: with O-xylosyl-L-serine
  GlcA-Gal-Gal-XylP-GPC1: with O-xylosyl-L-serine
  GlcA-Gal-Gal-XylP-GPC2: with O-xylosyl-L-serine
  GlcA-Gal-Gal-XylP-GPC3: with O-xylosyl-L-serine
  GlcA-Gal-Gal-XylP-GPC4: with O-xylosyl-L-serine
  GlcA-Gal-Gal-XylP-GPC5: with O-xylosyl-L-serine
  GlcA-Gal-Gal-XylP-GPC6: with O-xylosyl-L-serine
  GlcA-Gal-Gal-XylP-HSPG2: with O-xylosyl-L-serine
  GlcA-Gal-Gal-XylP-NCAN: with O-xylosyl-L-serine
  GlcA-Gal-Gal-XylP-SDC1: with O-xylosyl-L-serine
  GlcA-Gal-Gal-XylP-SDC2: with O-xylosyl-L-serine
  GlcA-Gal-Gal-XylP-SDC3: with O-xylosyl-L-serine
  GlcA-Gal-Gal-XylP-SDC4: with O-xylosyl-L-serine
  GlcA-Gal-Gal-XylP-VCAN: with O-xylosyl-L-serine
References, PMID: 31885391, 19473117
Leads to: step 7

Step 7. PXYLP1 dephosphorylates Xyl moiety
2-Phosphoxylose phosphatase 1 (PXYLP1) dephosphorylates the xylose (Xyl) moiety of the GAG linker glycan chain of proteoglycans, making the chain available for the biosynthesis of heparan/chondoitin/dermatan (Koike et al., 2014; reviewed in Nowicka & Gręda, 2019).
Inputs: H2O + GlcA-Gal-Gal-XylP-proteins
Outputs: Pi + GlcA-Gal-Gal-Xyl-proteins
Takes place in: Golgi lumen
Catalyst: PXYLP1 [Golgi membrane], phosphatase activity (EC 3.1.3)
References, PMID: 31885391, 24425863

Participating genes (29): AGRN, B3GALT6, B3GAT1, B3GAT2, B3GAT3, B4GALT7, BCAN, BGN, CSPG4, CSPG5, DCN, FAM20B, GPC1, GPC2, GPC3, GPC4, GPC5, GPC6, HSPG2, NCAN, PXYLP1, SDC1, SDC2, SDC3, SDC4, UXS1, VCAN, XYLT1, XYLT2

Name of the pathway: Glycosaminoglycan-protein linkage region biosynthesis
Reactome R-HSA-1971475; GO: glycosaminoglycan-protein linkage region biosynthetic process (GO:0120532)

Part of: Glycosaminoglycan metabolism

The biosynthesis of dermatan sulfate/chondroitin sulfate and heparin/heparan sulfate glycosaminoglycans (GAGs) starts with the formation of a tetrasaccharide linker sequence to the core protein. The first step is the addition of xylose to the hydroxy group of specific serine residues on the core protein. Subsequent additions of two galactoses and a glucuronide moiety completes the linker sequence. From here, the next hexosamine addition is critical as it determines which GAG is formed (Lamberg & Stoolmiller 1974, Pavao et al. 2006).
References, PMID: 17239764, 4139221